MNXR106398: glutathione:oxygen oxidoreductase

Reaction: glutathione disulfide + H2O2 = 2 glutathione + O2
Mass and charge balanced.
Compounds:
- glutathione disulfide (MNXM1371191; chebi:58297), C20H30N6O12S2, charge -2, SMILES [NH3+][C@@H](CCC(=O)N[C@@H](CSSC[C@H](NC(=O)CC[C@H]([NH3+])C(=O)[O-])C(=O)NCC(=O)[O-])C(=O)NCC(=O)[O-])C(=O)[O-]
- H2O2 (MNXM732620; chebi:16240), H2O2, charge 0, SMILES [H]OO[H]
- glutathione (MNXM490899; chebi:57925), C10H16N3O6S, charge -1, SMILES [NH3+][C@@H](CCC(=O)N[C@@H](CS)C(=O)NCC(=O)[O-])C(=O)[O-]
- O2 (MNXM735438; chebi:15379), O2, charge 0, SMILES O=O
EC numbers: 1.8.3.3 (glutathione oxidase)

The same reaction in each source database:
- KEGG R00120 (glutathione:oxygen oxidoreductase): Oxygen + 2 Glutathione <=> Glutathione disulfide + Hydrogen peroxide
- MetaCyc GLUTATHIONE-OXIDASE-RXN: dioxygen + 2 glutathione => glutathione disulfide + hydrogen peroxide
- Rhea 24112: 2 glutathione + O2 = glutathione disulfide + H2O2
- ModelSEED rxn00090 (glutathione:oxygen oxidoreductase; Glutathione:oxygen oxidoreductase; R00120; glutathione oxidase): O2 + 2 GSH = H2O2 + Oxidized glutathione
